Nicastrin [plasma membrane]
Signalling relations curated in SPIKE. Organism: Homo sapiens.
Nicastrin [plasma membrane]

Family with members: NCSTN